NDST4
Organism: Homo sapiens
Identifier: Q9H3R1
Protein name: N-heparan sulfate sulfotransferase 4

Regulation collected from pathway and interaction resources:
FOXP3 (Forkhead box protein P3) regulates transcription of NDST4 [HTRIdb; PMID 20554955]

Intercellular roles and location: intracellular, transmembrane, transmembrane predicted